Text mining of the figure suggests these Homo sapiens genes: SMAD3, TGFBR2, CDK4, BAX, STAT3, SMAD2, INSR, SMURF1, SMAD7, MYC, TSC1, SRF, PTEN, FASN, CCND1, GAB1, BCL2, IL6, KDR, IGF1, SMAD4, CCND3, HDAC1, RHOA, PTK2, TGIF1, SPI1, STAT1, HIF1A, BID, ROCK2, TGFB1, NOS3, VEGFA, FGFR1, FOXO1, NLK, CTNNB1, TIMP1, ZEB1, RAB14, MAPK1, AKT1

Caption: microRNA (miRNA)–gene–pathway network based on miRTarBase and WikiPathways as described in the Methods section. Red: up‐regulated miRNAs; blue: down‐regulated miRNAs; grey: potential gene targets in the skeletal muscle; and yellow: most significantly targeted pathways. Cytoscape was used to visualize the network. The network is available via NDEx. The miRNAs and associated target genes within each pathway are included in Supporting Information, Tables and .
Paper: Identification of microRNAs in skeletal muscle associated with lung cancer cachexia. Wouter R.P.H. van de Worp, et al. J Cachexia Sarcopenia Muscle. 2020 Apr;11(2):452-463. PMC7113505, F2
Pathway figure: microRNA (miRNA)–gene–pathway network based on miRTarBase and WikiPathways as described in the Methods section
